A drug

## Properties
  Formula: Br. Na
  Exact mass: 101.9081
  Mol weight: 102.89

## Efficacy
  Anticonvulsant, Sedative-hypnotic

## Class
  Neuropsychiatric agent
  DG03199  Antiepileptic agent

This drug is Sodium bromide (JP19).
KEGG drug D02055

## Classification
  Therapeutic category of drugs in Japan > 1  Agents affecting nervous system and sensory organs > 11  Agents affecting central nervous system > 112  Hypnotics and sedatives, anxiolytics > 1126  Bromides
  Therapeutic category of drugs in Japan > 1  Agents affecting nervous system and sensory organs > 11  Agents affecting central nervous system > 113  Antiepileptics > 1139  Others
  Risk category of Japanese OTC drugs > Second-class OTC drugs > Inorganic and organic chemicals > Sodium bromide
  Drug groups > Neuropsychiatric agent > DG03199  Antiepileptic agent
  Drug classes > Neuropsychiatric agent > DG03199  Antiepileptic agent
  Drugs listed in the Japanese Pharmacopoeia > Chemicals

## Comment
  Bromides
  Therapeutic category: 1126 1139
  Product: D02055<JP>

## Cross-references
  CAS: 7647-15-6
  PubChem: 7849117
  J-GLOBAL: J44.028K
